2',3,4,4',6'-pentahydroxychalcone:oxygen oxidoreductase
KEGG reaction R07225

Equation
2 Eriodictyol chalcone + Oxygen <=> 2 Aureusidin + 2 H2O

Compounds
* H2O (C00001, H2O)
* Oxygen (C00007, O2)
* Aureusidin (C08576, C15H10O6)
* Eriodictyol chalcone (C15525, C15H12O6)

Substrate-product pairs
* Aureusidin / Eriodictyol chalcone (RC02019)

Enzymes
* aureusidin synthase (EC 1.21.3.6)
